C4 acid pathway in Flaveria bidentis (Coastal plain yellowtops) (Ethulia bidentis)

Class: Photosynthesis

Member: Pyruvate, phosphate dikinase, chloroplastic, UniProt Q39735, EC 2.7.9.1
  pyruvate + phosphate + ATP = phosphoenolpyruvate + AMP + diphosphate + H(+) [RHEA:10756]
  Cofactors: Mg(2+)
  Regulation: Activated by light-induced dephosphorylation. Inhibited by dark-induced phosphorylation. Both reactions are catalyzed by PDRP1 (By similarity). Inactivated by cold due to the dissociation of the homotetramer.
  Location: Plastid, chloroplast
